Curated chemical-gene interactions, Comparative Toxicogenomics Database
Organism: Homo sapiens

The compound results in decreased activity of protein:
- AR (PMID 25455890)

The compound results in increased activity of protein:
- ESR1 (PMID 11331656)

The compound binds to protein:
- SHBG (PMID 25349334)

Compound: taleranol (MeSH C028226)
